Reaction: [1-(2-amino-7-methyl-4-oxo-7,8-dihydro-3H-pteridin-6-yl)]ethyl-(4-aminophenyl)-1-deoxy-D-ribitol 5'-phosphate = N-[(7,8-dihydropterin-6-yl)methyl]-4-(beta-D-ribofuranosyl)aniline 5'-phosphate
Not balanced or not checked.
Compounds:
- [1-(2-amino-7-methyl-4-oxo-7,8-dihydro-3H-pteridin-6-yl)]ethyl-(4-aminophenyl)-1-deoxy-D-ribitol 5'-phosphate (MNXM1101203; metacycM:CPD-10767), C20H27N6O8P, charge -2, SMILES C[C@@H]1NC2=C(N=C1[C@@H](C)NC1=CC=C(C[C@H](O)[C@H](O)[C@H](O)COP(=O)([O-])[O-])C=C1)C(=O)NC(N)=N2
- N-[(7,8-dihydropterin-6-yl)methyl]-4-(beta-D-ribofuranosyl)aniline 5'-phosphate (MNXM128396; chebi:72951), C18H21N6O8P, charge -2, SMILES NC1=NC2=C(N=C(CNC3=CC=C([C@@H]4O[C@H](COP(=O)([O-])[O-])[C@@H](O)[C@H]4O)C=C3)CN2)C(=O)N1

The same reaction in each source database:
- ModelSEED: 3 H+ + 7,8-H2pterin-6-yl-methyl-4-(beta-D-ribofuranosyl)aminobenzene 5'-phosphate = 7,8-H2pterin-6-ylmethyl-l-(4-aminophenyl)-1-deoxy-D-ribitol 5'-phosphate

Names: RXN-10010.c

Source identifiers: ModelSEED rxn20801
MetaNetX MNXR175733
